# engulfment and cell motility protein 2
KEGG ortholog K18985
Symbol: ELMO2, CED12A

## Pathways
  Bacterial invasion of epithelial cells (map05100)
  Shigellosis (map05131)
  Salmonella infection (map05132)
  Yersinia infection (map05135)

## Diseases
  Primary intraosseous vascular malformation (H02088)

## Genes in model organisms
  Homo sapiens (human): ELMO2
  Mus musculus (house mouse): Elmo2
  Rattus norvegicus (rat): Elmo2
  Danio rerio (zebrafish): elmo2

## References
  Handa Y et al. Shigella IpgB1 promotes bacterial entry through the ELMO-Dock180 machinery. Nat Cell Biol 9:121-8 (2007) doi:10.1038/ncb1526
